MAP3K4 (mitogen-activated protein kinase kinase kinase 4)
Signalling relations curated in SPIKE. Organism: Homo sapiens.

Upstream: CDC42 activates (+) MAP3K4 by physical interaction [Fanger 1997, PMID 9305638]
Upstream: RAC1 activates (+) MAP3K4 by physical interaction [Fanger 1997, PMID 9305638]
Upstream: DIXDC1 inhibits (-) MAP3K4 by physical interaction [Wong 2004, PMID 15262978]
Upstream: GADD45B activates (+) MAP3K4 by physical interaction [Takekawa M 1998, PMID 9827804]
Downstream: MAP3K4 activates (+) MAP2K6 by phosphorylation [Takekawa 2005, PMID 15866172]
Downstream: MAP3K4 activates (+) MAP2K4 by phosphorylation [Takekawa 2005, PMID 15866172]
Interacts with: AXIN1 [PMID 15262978]; CNTRL (Y2H) [PMID 20936779]; YWHAZ (Y2H) [PMID 20936779]; MAP3K4 (Y2H) [PMID 12052864]; MAP3K4 (Y2H) [PMID 12052864]; TPR (Y2H) [PMID 20936779]; PTK2B [PMID 15601262]; GADD45B (Y2H) [PMID 17145710]; GADD45G (Y2H) [PMID 17145710]; DIXDC1 [PMID 15262978]; PTPN6 [PMID 15601262]; ANXA2 [PMID 15601262]; GADD45A (Y2H) [PMID 17145710]; MAP2K6 (Y2H) [PMID 12052864, 17145710]